Left side:
- phosphate [hydrogenphosphate]: CHEBI:43474; formula HO4P, charge -2; SMILES O=P([O-])([O-])O
- NAD(+) [NAD(1−)]: CHEBI:57540; formula C21H26N7O14P2, charge -1; SMILES NC(=O)c1ccc[n+]([C@@H]2O[C@H](COP(=O)([O-])OP(=O)([O-])OC[C@H]3O[C@@H](n4cnc5c(N)ncnc54)[C@H](O)[C@@H]3O)[C@@H](O)[C@H]2O)c1
Right side:
- ADP-alpha-D-ribose 1''-phosphate [ADP-α-D-ribose 1''-phosphate(4−)]: CHEBI:58753; formula C15H20N5O17P3, charge -4; SMILES Nc1ncnc2c1ncn2[C@@H]1O[C@H](COP(=O)([O-])OP(=O)([O-])OC[C@H]2O[C@H](OP(=O)([O-])[O-])[C@H](O)[C@@H]2O)[C@@H](O)[C@H]1O
- nicotinamide: CHEBI:17154; formula C6H6N2O, charge 0; SMILES NC(=O)c1cccnc1
- H(+) [hydron]: CHEBI:15378; formula H, charge 1; SMILES [H+]
Reaction SMILES (left to right): O=P([O-])([O-])O.NC(=O)C1=CC=C[N+]([C@@H]2O[C@H](COP(=O)([O-])OP(=O)([O-])OC[C@H]3O[C@@H](N4C=NC5=C4N=CN=C5N)[C@H](O)[C@@H]3O)[C@@H](O)[C@H]2O)=C1>>NC1=NC=NC2=C1N=CN2[C@@H]1O[C@H](COP(=O)([O-])OP(=O)([O-])OC[C@H]2O[C@H](OP(=O)([O-])[O-])[C@H](O)[C@@H]2O)[C@@H](O)[C@H]1O.NC(=O)C1=CC=CN=C1.[H+]
Status: approved, chemically balanced.

Enzymes curated in Swiss-Prot (4 proteins, 3 organisms):
- Mycobacterium tuberculosis (strain ATCC 25618 / H37Rv): Rv3189, Probable NAD(+) phosphorylase Rv3189 (O53335; by similarity); mbcT, NAD(+) phosphorylase MbcT (P9WLP9; experimental; PMID:30792174)
- Mycobacterium bovis (strain ATCC BAA-935 / AF2122/97): mbcT, NAD(+) phosphorylase MbcT (P64908; by similarity)
- Mycobacterium tuberculosis (strain CDC 1551 / Oshkosh): mbcT, NAD(+) phosphorylase MbcT (P9WLP8; by similarity)

Literature: PMID:30792174

These participants make up RHEA:20788: phosphate + NAD(+) = ADP-alpha-D-ribose 1''-phosphate + nicotinamide + H(+)
